Organism: Homo sapiens
Source: CollecTRI2
Regulator class: candidate transcription cofactor
Content: signed links from curated resources and from text mining of abstracts (ExTRI2); counts in brackets are statements of an increase or a decrease

Activated targets (19):
- AGT (angiotensinogen): ExTRI2; PMID 25625009
- AKT1 (AKT serine/threonine kinase 1): ExTRI2; PMID 34746000, 15016818
- CDH1 (cadherin 1): ExTRI2 (2 up, 0 down); PMID 34558633
- CDKN1A (cyclin dependent kinase inhibitor 1A): ExTRI2; PMID 12514180
- CYP3A4 (cytochrome P450 family 3 subfamily A member 4): ExTRI2 (3 up, 1 down); PMID 25561723, 31792727
- FOXO1 (forkhead box O1): ExTRI2 (2 up, 0 down); PMID 36756789
- IL10 (interleukin 10): ExTRI2; PMID 30181394
- NLRP3 (NLR family pyrin domain containing 3): ExTRI2; PMID 36388134
- NR1I2 (nuclear receptor subfamily 1 group I member 2): ExTRI2; PMID 25561723
- NR3C1 (nuclear receptor subfamily 3 group C member 1): ExTRI2 (2 up, 0 down); PMID 32585168
- NR3C2 (nuclear receptor subfamily 3 group C member 2): ExTRI2; PMID 28454724
- PREX1 (phosphatidylinositol-3,4,5-trisphosphate dependent Rac exchange factor 1): ExTRI2; PMID 22242915
- PTEN (phosphatase and tensin homolog): ExTRI2 (2 up, 0 down); PMID 31909517
- RASGRF1 (Ras protein specific guanine nucleotide releasing factor 1): ExTRI2; PMID 22242915
- RUNX2 (RUNX family transcription factor 2): ExTRI2 (3 up, 0 down); PMID 36756789
- SERPINE1 (serpin family E member 1): ExTRI2 (2 up, 1 down); PMID 27328942, 21829547, 31382626
- TIMP2 (TIMP metallopeptidase inhibitor 2): ExTRI2; PMID 19404668
- TNF (tumor necrosis factor): ExTRI2; PMID 31791585
- TP53 (tumor protein p53): ExTRI2 (4 up, 0 down); PMID 12514180, 21205865

Repressed targets (33):
- ACTA2 (actin alpha 2, smooth muscle): ExTRI2; PMID 25196308
- ACTG2 (actin gamma 2, smooth muscle): ExTRI2 (0 up, 2 down); PMID 21151953, 34558633
- APP (amyloid beta precursor protein): ExTRI2; PMID 22767595
- AURKA (aurora kinase A): ExTRI2; PMID 31524273
- BECN1 (beclin 1): ExTRI2; PMID 25625009
- BMP1 (bone morphogenetic protein 1): ExTRI2; PMID 19594322
- CASP3 (caspase 3): ExTRI2 (0 up, 2 down); PMID 32742335
- CCL2 (C-C motif chemokine ligand 2): ExTRI2; PMID 23812431
- CCN2 (cellular communication network factor 2): ExTRI2; PMID 27328942
- CFTR (CF transmembrane conductance regulator): ExTRI2 (0 up, 2 down); PMID 9380758
- IKBKB (inhibitor of nuclear factor kappa B kinase subunit beta): ExTRI2; PMID 18930133
- IL6 (interleukin 6): ExTRI2; PMID 23812431
- LSM2 (LSM2 homolog, U6 small nuclear RNA and mRNA degradation associated): ExTRI2; PMID 18483222
- MAP2K4 (mitogen-activated protein kinase kinase 4): ExTRI2; PMID 9824284
- MAP2K7 (mitogen-activated protein kinase kinase 7): ExTRI2; PMID 9824284, 28674184
- MAPK1 (mitogen-activated protein kinase 1): ExTRI2; PMID 23560844, 28674184, 12082107
- MAPK14 (mitogen-activated protein kinase 14): ExTRI2 (0 up, 2 down); PMID 25196308, 9707433
- MAPK8 (mitogen-activated protein kinase 8): ExTRI2; PMID 28176854
- MEF2A (myocyte enhancer factor 2A): ExTRI2; PMID 22275376
- MME (membrane metalloendopeptidase): ExTRI2 (1 up, 1 down); PMID 22767595
- MMP9 (matrix metallopeptidase 9): ExTRI2 (1 up, 2 down); PMID 19404668, 36179025, 25196308
- PRKAA2 (protein kinase AMP-activated catalytic subunit alpha 2): ExTRI2; PMID 21963396
- RN7SK (RNA component of 7SK nuclear ribonucleoprotein): ExTRI2; PMID 18483222
- SMAD1 (SMAD family member 1): ExTRI2 (0 up, 4 down); PMID 19594322, 22588298
- SMAD2 (SMAD family member 2): ExTRI2 (0 up, 2 down); PMID 30201805, 21990361
- SMAD5 (SMAD family member 5): ExTRI2; PMID 19594322
- SMAD9 (SMAD family member 9): ExTRI2; PMID 19594322
- TGFB1 (transforming growth factor beta 1): ExTRI2 (1 up, 1 down); PMID 25196308, 30308513
- TRPV1 (transient receptor potential cation channel subfamily V member 1): ExTRI2; PMID 29057994
- ULK1 (unc-51 like autophagy activating kinase 1): ExTRI2; PMID 25625009
- VEGFA (vascular endothelial growth factor A): ExTRI2; PMID 25196308
- VIM (vimentin): ExTRI2; PMID 34558633
- YAP1 (Yes1 associated transcriptional regulator): ExTRI2; PMID 33630828

Targets with no sign in the literature, given a negative sign by the database's default rules (7):
- GSK3A (glycogen synthase kinase 3 alpha): ExTRI2; PMID 36630734
- GSK3B (glycogen synthase kinase 3 beta): ExTRI2; PMID 36630734
- ITPR1 (inositol 1,4,5-trisphosphate receptor type 1): ExTRI2; PMID 12533600
- NEK2 (NIMA related kinase 2): ExTRI2; PMID 17283141
- NOTCH4 (notch receptor 4): ExTRI2; PMID 34746000
- STAT3 (signal transducer and activator of transcription 3): ExTRI2; PMID 34746000
- TRHR (thyrotropin releasing hormone receptor): ExTRI2; PMID 23215350

Regulator: PPM1A (protein phosphatase, Mg2+/Mn2+ dependent 1A)
